Curated chemical-gene interactions, Comparative Toxicogenomics Database
Organism: Drosophila melanogaster

Interactions in context:
- the compound inhibits the reaction [Cadmium Chloride results in increased phosphorylation of and results in increased activity of BSK protein] (PMID 16451733)
- the compound inhibits the reaction [sodium arsenite results in increased phosphorylation of and results in increased activity of BSK protein] (PMID 16451733)
- PRX2 protein affects the susceptibility to [Copper co-treated with the compound] (PMID 12556226)
- PRX3 protein affects the susceptibility to [Copper co-treated with the compound] (PMID 12556226)
- the compound inhibits the reaction [Cadmium Chloride results in increased phosphorylation of RL protein] (PMID 16451733)
- the compound inhibits the reaction [sodium arsenite results in increased phosphorylation of RL protein] (PMID 16451733)

Compound: Acetylcysteine (MeSH D000111)
